Organism: Homo sapiens
Assembly: Heterotrimer

Components:
- ATP1A1 (Sodium/potassium-transporting ATPase subunit alpha-1, UniProt P05023), 1 copy
- ATP1B1 (Sodium/potassium-transporting ATPase subunit beta-1, UniProt P05026), 1 copy
- FXYD7 (FXYD domain-containing ion transport regulator 7, UniProt P58549), 1 copy

Ligands: Mg2+ (CHEBI:18420); Rb+ (CHEBI:49847); K+ (CHEBI:29103); Na+ (CHEBI:29101); ATP (CHEBI:15422)
EC: 7.2.2.13
Rhea reactions: RHEA:18353
Reactome: R-HSA-936770
Evidence: biological system reconstruction evidence based on paralogy evidence used in manual assertion (ECO:0005546)
References: PMID 19542013, PMID 36926029, PMID 18075585, PMID 21228272, PMID 25772291

Complex: Sodium:potassium-exchanging ATPase complex, FXYD7 variant
Complex Portal accession: CPX-8146
Also called: Na+/K+ pump; Na(+)/K(+) pump; Na(+)/K(+)-exchanging ATPase complex; sodium:potassium ATPase pump; Na(+)/K(+) ATPase alpha-beta-gamma complex; sodium:potassium ATPase alpha-beta-gamma complex; sodium:potassium pump; Na+/K+ ATPase alpha-beta-gamma complex; Na(+)/K(+)-ATPase pump; Na+/K+-exchanging ATPase complex; Na+/K+-ATPase pump

An ATPase-dependent transmembrane transport complex capable of generating electrochemical gradients by exchanging three intracellular sodium ions for two extracellular potassium ions during each cycle of ATP hydrolysis. Na+/K+ pumps can also generate an inward current of protons. Each transport cycle comprises a sequence of conformational transitions that permit extracellular K+ ions to access the binding sites in phosphorylated pumps and cytoplasmic Na+ ions to access the sites after dephosphorylation . Binding of the third Na+ ion triggers autophosphorylation, and binding of the second K+ ion prompts auto-dephosphorylation. This coupling of alternating ion access to ATP hydrolysis ensures forward, energetically uphill, progress of the Na+/K+ transport cycle. The larger pumped Na+ efflux than K+ influx constitutes outward current, a direction tending to make the membrane potential more negative. However, because each step in the cycle is reversible , if the normally transported intracellular Na+ and extracellular K+ are both scarce, the cycle can run backward, thus synthesizing ATP and generating inward, depolarizing current. Variants containing ATP1A1-ATP1B1 appear to be most widely expressed.

Properties: The alpha subunit contains the Na+, K+ and ATP binding sites. The beta subunit is required for routing of the alpha subunit to the plasma membrane and for occlusion of the K+ ions. The gamma subunit regulates the pumping activity in a tissue- and isoform-specific way.

Gene Ontology: sodium:potassium-exchanging ATPase complex (GO:0005890); cellular sodium ion homeostasis (GO:0006883); potassium ion import across plasma membrane (GO:1990573); sodium ion export from cell (GO:0036376); establishment or maintenance of transmembrane electrochemical gradient (GO:0010248); hydrogen ion transmembrane transport (GO:1902600); cellular potassium ion homeostasis (GO:0030007); hydrogen ion transmembrane transporter activity (GO:0015078); sodium:potassium-exchanging ATPase activity (GO:0005391); ATP binding (GO:0005524); potassium ion binding (GO:0030955); sodium ion binding (GO:0031402); proton binding (GO:1901691)